Relations of Homo sapiens HBE1 in Comparative Toxicogenomics Database, through Pathway Commons
Gene-to-gene relations here were derived automatically, often by joining two papers through a shared chemical. They need not mean that one gene acts on the other.

HBE1 is affected by 2-palmitoylglycerol [PMID 37199045]; 4,4'-sulfonyldiphenol [PMID 31601247]; 5-fluorouracil [PMID 15352031]; CGP 52608 [PMID 28238834]; aflatoxin B1 [PMID 27153756]; all-trans-retinoic acid [PMID 21934132]; belinostat [PMID 27188386]; benzo[a]pyrene [PMID 27901495]; benzo[a]pyrene diol epoxide I [PMID 20382639]; bisphenol A [PMID 31601247]; bisphenol F [PMID 31601247]; butanal [PMID 26079696]; disodium selenite [PMID 18175754]; entinostat [PMID 27188386]; folic acid [PMID 21867686]; formaldehyde [PMID 23649840, 27905399]; fulvestrant [PMID 31601247]; paracetamol [PMID 26690555]; propanal [PMID 26079696]; temozolomide [PMID 31758290]; triclosan [PMID 30510588]; tris(2-butoxyethyl) phosphate [PMID 29024780]; valproic acid [PMID 28001369].
HBE1 is in a complex with RORA.